MNXR171486: reaction in the MetaNetX namespace

Reaction: N(6),N(6),N(6)-trimethyl-L-lysyl(36)-[histone H3] + S-adenosyl-L-homocysteine = N(6),N(6)-dimethyl-L-lysyl(36)-[histone H3] + S-adenosyl-L-methionine
Not balanced or not checked.
Compounds:
- N(6),N(6),N(6)-trimethyl-L-lysyl(36)-[histone H3] (MNXM1091098; rheaG:15536)
- S-adenosyl-L-homocysteine (MNXM1102167; chebi:57856), C14H20N6O5S, charge 0, SMILES NC1=NC=NC2=C1N=CN2[C@@H]1O[C@H](CSCC[C@H]([NH3+])C(=O)[O-])[C@@H](O)[C@H]1O
- N(6),N(6)-dimethyl-L-lysyl(36)-[histone H3] (MNXM1091316; rheaG:9787)
- S-adenosyl-L-methionine (MNXM1363767; chebi:59789), C15H23N6O5S, charge 1, SMILES C[S+](CC[C@H]([NH3+])C(=O)[O-])C[C@H]1O[C@@H](N2C=NC3=C2N=CN=C3N)[C@H](O)[C@@H]1O

The same reaction in each source database:
- Rhea 60320: N(6),N(6)-dimethyl-L-lysyl(36)-[histone H3] + S-adenosyl-L-methionine = N(6),N(6),N(6)-trimethyl-L-lysyl(36)-[histone H3] + S-adenosyl-L-homocysteine + H(+)
